Organism: Homo sapiens
Category: Metabolite Pathway / Metabolic

## Summary
Phosphatidylethanolamines (PE) are a class of phospholipids that incorporate a phosphoric acid headgroup into a diacylglycerol backbone. They are the second most abundant phospholipid in eukaryotic cell membranes, and contrary to phosphatidylcholine, it is concentrated with phosphatidylserine in the cell membrane's inner leaflet. In Homo sapiens, there exist two phosphatidylethanolamine biosynthesis pathways. In the visualization, all enzymes that are dark green in colour are membrane-localized. The first pathway synthesizes phosphatidylethanolamine from ethanolamine via the Kennedy pathway. First, the cytosol-localized enzyme choline/ethanolamine kinase catalyzes the conversion of choline into phosphocholine. Second, choline-phosphate cytidylyltransferase, localized to the endoplasmic reticulum membrane, catalyzes the conversion of phosphocholine to CDP-choline. Last, choline/ethanolaminephosphotransferase catalyzes phosphatidylcholine biosynthesis from CDP-choline. It requires either magnesium or manganese ions as cofactors. Phosphatidylethanolamine is also synthesized from phosphatidylserine at the mitochondrial inner membrane by phosphatidylserine decarboxylase. Phosphatidylserine, itself, is synthesized using a base-exchange reaction with phosphatidylcholine. This reaction is catalyzed by phosphatidylserine synthase which is located in the endoplasmic reticulum membrane.

## Reactions
1. Ethanolamine + Adenosine triphosphate => Adenosine diphosphate + Hydrogen Ion + O-Phosphoethanolamine; enzyme: Choline kinase alpha (CHKA); EC 2.7.1.82
2. Cytidine triphosphate + O-Phosphoethanolamine => CDP-Ethanolamine + Pyrophosphate; enzyme: Ethanolamine-phosphate cytidylyltransferase (PCYT2); EC 2.7.7.14
3. CDP-Ethanolamine + DG(9D3/13D5/0:0) => Cytidine monophosphate + PE(9D3/13D5); enzyme: Choline/ethanolaminephosphotransferase 1 (CEPT1)
4. PC(9D3/13D5) + L-Serine => PS(9D3/13D5) + Choline; enzyme: Phosphatidylserine synthase 1 (PTDSS1); EC 2.7.8.-
5. PS(9D3/13D5) => PE(9D3/13D5) + Carbon dioxide; enzyme: Phosphatidylserine decarboxylase proenzyme (PISD)

## Linked pathways
Phosphatidylcholine Biosynthesis via PC(9D3/13D5)

## Proteins
Phosphatidylserine synthase 1 (PTDSS1, P48651); Phosphatidylserine decarboxylase proenzyme (PISD, Q9UG56); Ethanolamine-phosphate cytidylyltransferase (PCYT2, Q99447); Choline/ethanolaminephosphotransferase 1 (CEPT1, Q9Y6K0); Choline kinase alpha (CHKA, P35790)

## Metabolites
Adenosine diphosphate; Adenosine triphosphate; CDP-Ethanolamine; Carbon dioxide; Choline; Cytidine monophosphate; Cytidine triphosphate; DG(9D3/13D5/0:0); Ethanolamine; Hydrogen Ion; L-Serine; O-Phosphoethanolamine; PC(9D3/13D5); PE(9D3/13D5); PS(9D3/13D5); Pyrophosphate

## References
PMID 22791820, PMID 10893425, PMID 19915674, PMID 1618328, PMID 16554811, PMID 15489334, PMID 9083101, PMID 14702039

Pathway: Phosphatidylethanolamine Biosynthesis PE(9D3/13D5) (SMP0030351, PW031233)